[sulfur-carrier protein ThiS]-C-terminal Gly-NH-CH2-C(O)SH (cpd42409) in ModelSEED biochemistry

Formed in:
- Donor-H2 + S-sulfanyl-L-cysteinyl-[cysteine desulfurase] + [sulfur-carrier protein ThiS]-C-terminal Gly-Gly-AMP <=> AMP + H+ + Sulfur-Acceptors + L-cysteinyl-[cysteine desulfurase] + [sulfur-carrier protein ThiS]-C-terminal Gly-NH-CH2-C(O)SH (rxn51710)
Consumed in:
- 1-deoxy-D-xylulose5-phosphate + Iminoglycine + [sulfur-carrier protein ThiS]-C-terminal Gly-NH-CH2-C(O)SH <=> 2 H2O + 2 H+ + 2-[(2R,5Z)-2-Carboxy-4-methylthiazol-5(2H)-ylidene]ethyl phosphate + [sulfur-carrier protein ThiS]-C-terminal Gly-Gly (rxn49765)